Butyrylthiocholine
Chlorocebus aethiops, Comparative Toxicogenomics Database, MeSH D002092

Interactions in context:
- BCHE protein results in increased hydrolysis of Butyrylthiocholine (PMID 22407886)
